Slamf7 (MGI:MGI:1922595)
Organism: Mus musculus
Type: Gene Ontology causal activity model

Annotated activities:
- Slamf7 acts causally upstream of or within regulation of natural killer cell activation [genetic interaction: PMID 19151721]
- Slamf7 has protein binding; input Sh2d1b2 [physical interaction: PMID 19151721]
Other statements:
- Slamf7 (located in external side of plasma membrane) [direct assay: PMID 19648922]
- Slamf7 (located in plasma membrane) [direct assay: PMID 19151721]